MNXR166301: [citrate (pro-3S)-lyase] ligase

Reaction: holo-[citrate lyase ACP] (MNXM1089939) + acetate (MNXM26) + ATP (MNXM3) = acetyl-[citrate lyase ACP] (MNXM1090708) + diphosphate (MNXM11) + AMP (MNXM728294)
Not balanced or not checked.
Compounds:
- holo-[citrate lyase ACP] (MNXM1089939; rheaG:10158)
- acetate (MNXM26; chebi:30089), C2H3O2, charge -1, SMILES CC(=O)[O-]
- ATP (MNXM3; chebi:30616), C10H12N5O13P3, charge -4, SMILES NC1=NC=NC2=C1N=CN2[C@@H]1O[C@H](COP(=O)([O-])OP(=O)([O-])OP(=O)([O-])[O-])[C@@H](O)[C@H]1O
- acetyl-[citrate lyase ACP] (MNXM1090708; rheaG:13710)
- diphosphate (MNXM11; chebi:33019), HO7P2, charge -3, SMILES [H]OP(=O)([O-])OP(=O)([O-])[O-]
- AMP (MNXM728294; chebi:456215), C10H12N5O7P, charge -2, SMILES NC1=NC=NC2=C1N=CN2[C@@H]1O[C@H](COP(=O)([O-])[O-])[C@@H](O)[C@H]1O
EC numbers: 6.2.1.22 ([citrate (pro-3S)-lyase] ligase)

The same reaction in each source database:
- Rhea 23788: holo-[citrate lyase ACP] + acetate + ATP = acetyl-[citrate lyase ACP] + AMP + diphosphate
